Reaction: CDP-choline + Diglyceride = CMP + Phosphatidylcholine
Not balanced or not checked.
Compounds:
- CDP-choline (MNXM1103046; chebi:58779), C14H25N4O11P2, charge -1, SMILES C[N+](C)(C)CCOP(=O)([O-])OP(=O)([O-])OC[C@H]1O[C@@H](N2C=CC(N)=NC2=O)[C@H](O)[C@@H]1O
- Diglyceride (MNXM162267; biggM:dag_cho)
- CMP (MNXM1103302; chebi:60377), C9H12N3O8P, charge -2, SMILES NC1=NC(=O)N([C@@H]2O[C@H](COP(=O)([O-])[O-])[C@@H](O)[C@H]2O)C=C1
- Phosphatidylcholine (MNXM726694; biggM:pchol_cho), C10H18NO8P*2, charge 0, SMILES [*]C(=O)OCC(COP(=O)([O-])OCC[N+](C)(C)C)OC([*])=O

The same reaction in each source database:
- BiGG: CMP C9H12N3O8P + H+ + Phosphatidylcholine = CDPcholine C14H25N4O11P2 + Diglyceride

Names: Choline phosphotransferase

Source identifiers: BiGG CEPTC_cho
MetaNetX MNXR96610
